# CORO2B
Organism: Homo sapiens
Identifier: Q9UQ03
Protein name: Coronin-2B

Regulation collected from pathway and interaction resources:
1. CREB1 (Cyclic AMP-responsive element-binding protein 1) activates CORO2B [SPIKE; PMID 20864035]
2. AR (Androgen receptor) regulates transcription of CORO2B [HTRIdb; PMID 20610535]
3. STAT6 (Signal transducer and activator of transcription 6) regulates transcription of CORO2B [PAZAR; PMID 21828071]
4. hsa-miR-185 targets the mRNA of CORO2B [miRecords; PMID 19688090]
5. Binding partners, no direction known: APPBP2 [HuRI, IntAct; PMID 25416956, 32296183]; TSC22D1 [HPRD, SPIKE; PMID 16169070]; VCL [HPRD, SPIKE; PMID 10224093, 16189514]

Intercellular roles and location: intracellular